Reaction: H2O + S-Lactoylglutathione <-> Reduced glutathione + Lactate (SABIO-RK)

Escherichia coli: S-formylglutathione hydrolase (EC 3.1.2.12), yeiG (P33018). Source: Molecular basis of formaldehyde detoxification. Characterization of two S-formylglutathione hydrolases from Escherichia coli, FrmB and YeiG (PMID 16567800).
  - H2O + S-Lactoylglutathione => Reduced glutathione + Lactate; rate law Michaelis-Menten; recombinant; pH 8, 37 °C; kcat/Km(S-Lactoylglutathione) 1750 M^-1 s^-1, Km(S-Lactoylglutathione) 0.00058 ± 0.00018 M, concentration(unknown compound) 0.002 to 0.01 mg/ml, Vmax 3.283e-05 ± 4.833e-06 mol s^-1 g^-1, kcat 1.02 ± 0.15 s^-1, concentration(S-Lactoylglutathione) 5e-06 to 0.0015 M
Escherichia coli: S-formylglutathione hydrolase (EC 3.1.2.12), frmB (P51025). Source: Molecular basis of formaldehyde detoxification. Characterization of two S-formylglutathione hydrolases from Escherichia coli, FrmB and YeiG (PMID 16567800).
  - H2O + S-Lactoylglutathione => Reduced glutathione + Lactate; rate law Michaelis-Menten; recombinant; pH 8, 37 °C; concentration(S-Lactoylglutathione) 5e-06 to 0.0015 M, Km(S-Lactoylglutathione) 0.0006 ± 0.00021 M, kcat 0.05 ± 0.01 s^-1, Vmax 1.5e-06 ± 3.333e-07 mol s^-1 g^-1, kcat/Km(S-Lactoylglutathione) 80 M^-1 s^-1, concentration(unknown compound) 0.002 to 0.01 mg/ml
Rattus norvegicus: hydroxyacylglutathione hydrolase (EC 3.1.2.6).
  - S-Lactoylglutathione + H2O => Reduced glutathione + Lactate; rate law Michaelis-Menten; pH 7.4, 25 °C; Km(S-Lactoylglutathione) 0.18 M, kcat 283.3 s^-1, kcat/Km(S-Lactoylglutathione) 1.567e+06 M^-1 s^-1
Saccharomyces cerevisiae: hydroxyacylglutathione hydrolase (EC 3.1.2.6), GLO2 (Q05584).
  - S-Lactoylglutathione + H2O => Reduced glutathione + Lactate; pH 7.5, 37 °C; Km(S-Lactoylglutathione) 9.4e-05 M, concentration(unknown compound) 1e-05 mg/ml, concentration(S-Lactoylglutathione) 1e-05 to 0.002 M
  - S-Lactoylglutathione + H2O => Reduced glutathione + Lactate; recombinant; pH 7.5, 37 °C; kcat/Km(S-Lactoylglutathione) 8.7e+06 M^-1 s^-1, kcat 979 s^-1, concentration(S-Lactoylglutathione) 1e-05 to 0.002 M, Km(S-Lactoylglutathione) 0.000112 M, concentration(unknown compound) 1e-05 mg/ml
Saccharomyces cerevisiae: hydroxyacylglutathione hydrolase (EC 3.1.2.6), GLO4 (Q12320).
  - H2O + S-Lactoylglutathione => Reduced glutathione + Lactate; recombinant; pH 7.5, 37 °C; Km(S-Lactoylglutathione) 7.22e-05 M, concentration(unknown compound) 1e-05 mg/ml, kcat/Km(S-Lactoylglutathione) 1e+07 M^-1 s^-1, kcat 723 s^-1, concentration(S-Lactoylglutathione) 1e-05 to 0.002 M
  - H2O + S-Lactoylglutathione => Reduced glutathione + Lactate; pH 7.5, 37 °C; kcat 605 s^-1, kcat/Km(S-Lactoylglutathione) 7.6e+06 M^-1 s^-1, Km(S-Lactoylglutathione) 7.93e-05 M, concentration(S-Lactoylglutathione) 1e-05 to 0.002 M, concentration(unknown compound) 1e-05 mg/ml
Salmonella typhimurium: hydroxyacylglutathione hydrolase (EC 3.1.2.6).
  - H2O + S-Lactoylglutathione => Reduced glutathione + Lactate; rate law Michaelis-Menten; recombinant; pH 7.2, 30 °C; concentration(S-Lactoylglutathione) 1.8e-05 to 0.001 M, Km(S-Lactoylglutathione) 0.000408 ± 5e-05 M, kcat 168.8 ± 8.5 s^-1, concentration(unknown compound) 1e-07 to 2e-07 M, kcat/Km(S-Lactoylglutathione) 3.5e+05 ± 6e+04 M^-1 s^-1
  - H2O + S-Lactoylglutathione => Lactate + Reduced glutathione; rate law Michaelis-Menten; recombinant; pH 7.2, 30 °C; kcat/Km(S-Lactoylglutathione) 7.1e+05 ± 6e+04 M^-1 s^-1, concentration(Zn2+) 2e-05 M, kcat 209.9 ± 6.2 s^-1, concentration(S-Lactoylglutathione) 1.8e-05 to 0.001 M, Km(S-Lactoylglutathione) 0.000295 ± 2.7e-05 M, concentration(unknown compound) 1e-07 to 2e-07 M
  - S-Lactoylglutathione + H2O => Lactate + Reduced glutathione; rate law Michaelis-Menten; recombinant; pH 7.2, 30 °C; kcat/Km(S-Lactoylglutathione) 3.2e+05 ± 3e+04 M^-1 s^-1, Km(S-Lactoylglutathione) 0.000463 ± 1e-05 M, concentration(Fe2+) 2e-05 M, kcat 149.9 ± 12.9 s^-1, concentration(S-Lactoylglutathione) 1.8e-05 to 0.001 M, concentration(unknown compound) 1e-07 to 2e-07 M
  - H2O + S-Lactoylglutathione => Lactate + Reduced glutathione; rate law Michaelis-Menten; recombinant; pH 7.2, 30 °C; concentration(S-Lactoylglutathione) 1.8e-05 to 0.001 M, Km(S-Lactoylglutathione) 0.000241 ± 1.8e-05 M, kcat 394.9 ± 11.2 s^-1, concentration(Mn2+) 2e-05 M, concentration(unknown compound) 1e-07 to 2e-07 M, kcat/Km(S-Lactoylglutathione) 1.64e+06 ± 1.7e+05 M^-1 s^-1